proanthocyanidins biosynthesis from flavanols (MetaCyc pathway; reactions matched in BKMS-react)

1. a (2R,3R)-flavan-3-ol + 2 NADP+ = an anthocyanidin with a 3-hydroxy group + 2 NADPH + H+
   enzyme: anthocyanidin reductase [(2S)-flavan-3-ol-forming] (EC 1.3.1.112); anthocyanidin reductase [(2R,3R)-flavan-3-ol-forming] (EC 1.3.1.77) [Arabidopsis thaliana BAN]
   note: natural substrates
   ids: KEGG R07352; MetaCyc RXN-10693,RXN-17717; BRENDA BR48501,BR51733
2. a (2R,3R)-flavan-3-ol + 2 NAD+ = an anthocyanidin with a 3-hydroxy group + 2 NADH + H+
   enzyme: anthocyanidin reductase [(2R,3R)-flavan-3-ol-forming] (EC 1.3.1.77) [Arabidopsis thaliana BAN]
   note: natural substrates
   ids: KEGG R07351; MetaCyc RXN-10693_WOP; BRENDA BR48501_WOP,BS370771_WOP
3. a (2R,3S,4S)-leucoanthocyanidin + 2-oxoglutarate + O2 = a (4S)- 2,3-dehydroflavan-3,4-diol + succinate + CO2 + H2O
   enzyme: anthocyanidin synthase (EC 1.14.20.4) [Arabidopsis thaliana LDOX]
   note: natural substrates
   ids: MetaCyc RXN-18348; BRENDA BR51931
4. (2R,3R)-flavan-3-ol-3'-O-glucoside + (2R,3S)-flavan-3-ol-3'-O-glucoside + dioxygen = proanthocyanidin + H2O + D-glucopyranose
   enzyme: no enzyme assigned
   note: natural substrates
   ids: MetaCyc RXN-10691
5. (2R,3S)-flavan-3-ol + NADP+ + H2O = (2R,3S,4S)-leucoanthocyanidin + NADPH + H+
   enzyme: leucoanthocyanidin reductase (EC 1.17.1.3)
   note: natural substrates
   ids: MetaCyc RXN-10692
6. UDP-alpha-D-glucose + (2R,3S)-flavan-3-ol = (2R,3S)-flavan-3-ol-3'-O-glucoside + UDP + H+
   enzyme:  (EC 2.4.1)
   note: natural substrates
   ids: MetaCyc RXN-17699
7. UDP-alpha-D-glucose + (2R,3R)-flavan-3-ol = (2R,3R)-flavan-3-ol-3'-O-glucoside + UDP + H+
   enzyme:  (EC 2.4.1.M12)
   note: natural substrates
   ids: MetaCyc RXN-17698
8. a (4S)- 2,3-dehydroflavan-3,4-diol = an anthocyanidin + H2O
   enzyme: anthocyanidin synthase (EC 1.14.20.4) [Arabidopsis thaliana LDOX]; no enzyme assigned
   note: natural substrates
   ids: MetaCyc RXN-18349; BRENDA BR51932
Gene names in square brackets are Swiss-Prot proteins with that EC number.